EC 2.1.3.3: ornithine carbamoyltransferase (BRENDA) (part 2 of 5)
Reaction: Carbamoyl phosphate + L-ornithine = phosphate + L-citrulline

Protein in Saccharomyces cerevisiae: studied in [Penninckx 1974, El Alami 2003]; plasmid-containing enzyme-overproducing strain [Eisenstein 1984]
Natural substrates and products in Saccharomyces cerevisiae: carbamoyl phosphate + L-ornithine -> phosphate + L-citrulline (first step in arginine biosynthesis) [Eisenstein 1984]
Substrates and products in Saccharomyces cerevisiae: carbamoyl phosphate + L-ornithine -> phosphate + L-citrulline [Penninckx 1974, Eisenstein 1984, El Alami 2003]
Inhibitors (-) in Saccharomyces cerevisiae: arginase (500 units, 14% remaining activity) [El Alami 2003]
KM in Saccharomyces cerevisiae: 0.05 mM for L-ornithine (mutant K268A, pH 8.0, 30°C) [El Alami 2003]; 1 mM for L-ornithine (mutant K260A, pH 8.0, 30°C) [El Alami 2003]; 1.1 mM for L-ornithine (mutant K265R, pH 8.0, 30°C) [El Alami 2003]; 1.1 mM for L-ornithine (mutant K268R, pH 8.0, 30°C) [El Alami 2003]; 1.2 mM for L-ornithine (mutant E256Q, pH 8.0, 30°C) [El Alami 2003]; 1.2 mM for L-ornithine (mutant K260R, pH 8.0, 30°C) [El Alami 2003]; 1.2 mM for L-ornithine (mutant K265A, pH 8.0, 30°C) [El Alami 2003]; 1.3 mM for L-ornithine (mutant Q294P, pH 8.0, 30°C) [El Alami 2003]; 1.6 mM for L-ornithine (wild-type, pH 8.0, 30°C) [El Alami 2003]; 2 mM for L-ornithine (mutant L290Q, pH 8.0, 30°C) [El Alami 2003]; 2 mM for L-ornithine (mutant L290S, pH 8.0, 30°C) [El Alami 2003]; 2.1 mM for L-ornithine (mutant E123S, pH 8.0, 30°C) [El Alami 2003]; 2.6 mM for L-ornithine (mutant E123A, pH 8.0, 30°C) [El Alami 2003]; 2.8 mM for L-ornithine (mutant C191M/C194N/F197V, pH 8.0, 30°C) [El Alami 2003]; 3.4 mM for L-ornithine (mutant T68G, pH 8.0, 30°C) [El Alami 2003]; 10 mM for L-ornithine (mutant E256A, pH 8.0, 30°C) [El Alami 2003]; 10 mM for L-ornithine (mutant K289S, pH 8.0, 30°C) [El Alami 2003]; 20 mM for L-ornithine (mutant K263R, pH 8.0, 30°C) [El Alami 2003]; 30 mM for L-ornithine (mutant K263A, pH 8.0, 30°C) [El Alami 2003]; 34 mM for L-ornithine (mutant N184Q, pH 8.0, 30°C) [El Alami 2003]; 49 mM for L-ornithine (mutant D182N, pH 8.0, 30°C) [El Alami 2003]; 350 mM for L-ornithine (mutant N185Q, pH 8.0, 30°C) [El Alami 2003]
Specific activity in Saccharomyces cerevisiae: 198.6 µmol/min/mg [Penninckx 1974]; 561 µmol/min/mg [Eisenstein 1984]; 1.28 µmol/min/mg (mutant T68G, pH 8.0, 30°C) [El Alami 2003]; 2.83 µmol/min/mg (mutant K289S, pH 8.0, 30°C) [El Alami 2003]; 4.16 µmol/min/mg (mutant C191M/C194N/F197V, pH 8.0, 30°C) [El Alami 2003]; 4.66 µmol/min/mg (mutant L290S, pH 8.0, 30°C) [El Alami 2003]; 7.5 µmol/min/mg (mutant K263A, pH 8.0, 30°C) [El Alami 2003]; 12.33 µmol/min/mg (mutant N184Q, pH 8.0, 30°C) [El Alami 2003]; 12.66 µmol/min/mg (mutant E256Q, pH 8.0, 30°C) [El Alami 2003]; 13.3 µmol/min/mg (mutant L290Q, pH 8.0, 30°C) [El Alami 2003]; 14.83 µmol/min/mg (mutant K263R, pH 8.0, 30°C) [El Alami 2003]; 15 µmol/min/mg (mutant E256A, pH 8.0, 30°C) [El Alami 2003]; 16.16 µmol/min/mg (mutant D182N, pH 8.0, 30°C) [El Alami 2003]; 16.83 µmol/min/mg (mutant K265A, pH 8.0, 30°C) [El Alami 2003]; 23.38 µmol/min/mg (mutant E123S, pH 8.0, 30°C) [El Alami 2003]; 23.63 µmol/min/mg (mutant K265R, pH 8.0, 30°C) [El Alami 2003]; 25 µmol/min/mg (mutant K268A, pH 8.0, 30°C) [El Alami 2003]; 25 µmol/min/mg (mutant N185Q, pH 8.0, 30°C) [El Alami 2003]; 25.16 µmol/min/mg (mutant K260R, pH 8.0, 30°C) [El Alami 2003]; 25.3 µmol/min/mg (mutant E123A, pH 8.0, 30°C) [El Alami 2003]; 25.73 µmol/min/mg (mutant K268R, pH 8.0, 30°C) [El Alami 2003]; 25.83 µmol/min/mg (mutant K260A, pH 8.0, 30°C) [El Alami 2003]; 26.12 µmol/min/mg (wild-type, pH 8.0, 30°C) [El Alami 2003]; 48.66 µmol/min/mg (mutant Q294P, pH 8.0, 30°C) [El Alami 2003]
Variants in Saccharomyces cerevisiae: D182N (greatly reduced affinity for L-ornithine, no interaction with arginase) [El Alami 2003]; E123A (little change in activity, or in sensitivity to arginase) [El Alami 2003]; E123S (little change in activity, or in sensitivity to arginase) [El Alami 2003]; E256A (greatly reduced affinity for L-ornithine, impaired interaction with arginase) [El Alami 2003]; E256Q (greatly reduced affinity for L-ornithine, impaired interaction with arginase) [El Alami 2003]; G181R (no residual activity) [El Alami 2003]; K260A (important in mediating sensitivity to L-ornithine and arginase) [El Alami 2003]; K260R (important in mediating sensitivity to L-ornithine and arginase) [El Alami 2003]; K263R (important in mediating sensitivity to L-ornithine and arginase) [El Alami 2003]; K265A (important in mediating sensitivity to L-ornithine and arginase) [El Alami 2003]; K265R (important in mediating sensitivity to L-ornithine and arginase) [El Alami 2003]; K268A (important in mediating sensitivity to L-ornithine and arginase) [El Alami 2003]; K268R (important in mediating sensitivity to L-ornithine and arginase) [El Alami 2003]; K289S (greatly reduced affinity for L-ornithine, impaired interaction with arginase) [El Alami 2003]; L290Q (reduced activity, little change in sensitivity to arginase) [El Alami 2003]; L290S (reduced activity, little change in sensitivity to arginase) [El Alami 2003]; N184Q (greatly reduced affinity for L-ornithine, impaired interaction with arginase) [El Alami 2003]; N185Q (greatly reduced affinity for L-ornithine, impaired interaction with arginase) [El Alami 2003]; Q294P (little change in activity, or in sensitivity to arginase) [El Alami 2003]; T68G (greatly reduced activity, no change in sensitivity to arginase) [El Alami 2003]
Subunits in Saccharomyces cerevisiae: trimer (3 * 37500, SDS-PAGE) [Penninckx 1974]; structural properties [Eisenstein 1984]; trimer (3 * 37000, SDS-PAGE) [Eisenstein 1984]; in presence of ornitthine and arginine, enzyme forms a complex with arginase of 200 kDa [El Alami 2003]
Molecular weight in Saccharomyces cerevisiae: 37500 Da (3 * 37500, SDS-PAGE) [Penninckx 1974]; 125000 Da (gel filtration) [Penninckx 1974]; 37000 Da (3 * 37000, SDS-PAGE) [Eisenstein 1984]; 110000 Da (equilibrium sedimentation) [Eisenstein 1984]
Purification in Saccharomyces cerevisiae: ammonium sulfate, DEAE-Sephadex, Sephadex G-200 [Penninckx 1974]; plasmid-containing enzyme-overproducing strain [Eisenstein 1984]
Names used in Saccharomyces cerevisiae: otcase [El Alami 2003]

Protein in Rattus norvegicus: studied in [Tsuji 1985, Cohen 1992, Hoogenraad 1980, Hoogenraad 1978, Miller 1985, Lusty 1979, Murayama 2008, Murayama 2009, Qiao 2013, Furihata 2016]; male 9-weeks-old Wistar rats [Murayama 2007]; male Wistar rats [Beck 2005]
Reaction and mechanism in Rattus norvegicus: carbamoyl phosphate + L-ornithine = phosphate + L-citrulline (ordered mechanism, carbamoylphosphate binds first) [Hoogenraad 1978]
Substrates and products in Rattus norvegicus: carbamoyl phosphate + L-ornithine -> phosphate + L-citrulline [Tsuji 1985, Cohen 1992, Hoogenraad 1980, Hoogenraad 1978, Miller 1985, Lusty 1979]; carbamoyl phosphate + lysine -> phosphate + homocitrulline (4.3% of the rate with ornithine) [Lusty 1979]
Inhibitors (-) in Rattus norvegicus: Delta-N-Phosphonoacetyl-L-ornithine (0.001 mM, 86% inhibition, 0.0025 mM, 95% inhibition) [Cohen 1992]; phosphate [Cohen 1992, Lusty 1979]; Delta-N-Phosphonoacetyl-L-ornithine (transition state analogue) [Hoogenraad 1980]; Delta-N-Phosphonoacetyl-L-ornithine (synthesis and properties) [Hoogenraad 1978]; glutamine [Lusty 1979]; histidine [Lusty 1979]; L-2-aminobutyrate [Lusty 1979]; L-isoleucine [Lusty 1979]; L-leucine [Lusty 1979]; L-lysine (weak) [Lusty 1979]; L-norvaline [Lusty 1979]; L-valine [Lusty 1979]; methionine [Lusty 1979]; not inhibited by arginine [Lusty 1979]
Ki in Rattus norvegicus: approximate Ki of 1.0-2.0 mM for phosphate in permeabilized mitochondria [Cohen 1992]; 0.00025 mM for Delta-N-Phosphonoacetyl-L-ornithine [Cohen 1992]; 0.25 mM for phosphate [Cohen 1992, Lusty 1979]; 0.27 mM for delta-N-(phosphonoacetyl)-L-ornithine (at 30°C and pH 7.4, competitive vs. carbamoyl phosphate, noncompetitive vs. ornithine) [Hoogenraad 1978]; 0.071 mM for L-norvaline [Lusty 1979]; 0.58 mM for L-alpha-aminobutyrate [Lusty 1979]; 1.2 mM for L-leucine [Lusty 1979]; 10.5 mM for L-isoleucine [Lusty 1979]; 12.5 mM for L-valine [Lusty 1979]; 40 mM for L-histidin [Lusty 1979]
Specific activity in Rattus norvegicus: 250-260 µmol/min/mg [Hoogenraad 1980]; 885 µmol/min/mg [Lusty 1979]; enzyme activity during mechanical jaundice in the rat model [Beck 2005]
Function in Rattus norvegicus: metabolism (the enzyme is a mitochondria matrix urea cycle enzyme that is primarily expressed in hepatocyte) [Furihata 2016]; the enzyme is released in response to drugs [Furihata 2016]
Expression in Rattus norvegicus: up-regulated (CCl4 induces the enzyme in the liver) [Qiao 2013]
Localisation in Rattus norvegicus: mitochondrion [Miller 1985, Murayama 2007]; extracellular (serum, from leakage of liver) [Murayama 2007]; mitochondrial matrix [Furihata 2016]
Source tissue in Rattus norvegicus: liver (ureotelic vertebrates) [Tsuji 1985]; liver [Cohen 1992, Hoogenraad 1980, Miller 1985, Lusty 1979, Murayama 2007, Qiao 2013]; serum (serum level of the enzyme, leakage and clearance, is influenced by the activation state of Kupffer cells, overview) [Murayama 2007]; liver (enzyme activity during mechanical jaundice in the rat model, overview) [Beck 2005]; hepatocyte (primary hepatocytes) [Furihata 2016]; liver (predominantly) [Furihata 2016]
Subunits in Rattus norvegicus: trimer (3 * 35300, SDS-PAGE) [Hoogenraad 1980]; trimer (3 * 39600, SDS-PAGE, sedimentation equilibrium analysis in 6 M guanidine-HCl) [Lusty 1979]; trimer (3 * 39900, amino acid sequence) [Lusty 1979]
Molecular weight in Rattus norvegicus: 35300 Da (3 * 35300, SDS-PAGE) [Hoogenraad 1980]; 98000 Da (sedimentation equilibrium) [Hoogenraad 1980]; 108000 Da (high performance hydrophobic interaction chromatography) [Miller 1985]; 39600 Da (3 * 39600, SDS-PAGE, sedimentation equilibrium analysis in 6 M guanidine-HCl) [Lusty 1979]; 39900 Da (3 * 39900, amino acid sequence) [Lusty 1979]; 112000 Da (sedimentation equilibrium analysis) [Lusty 1979]
pH optimum in Rattus norvegicus: 7.6 (triethanolamine/acetate buffer) [Lusty 1979]; 7.9 (HEPES/NaOH buffer) [Lusty 1979]
pH range in Rattus norvegicus: 6.7-8.5 (approx. 50% of maximal activity at pH 6.7 and 8.5, triethanolamine/acetate buffer) [Lusty 1979]; 7.2-8.3 (71% of maximal activity at pH 7.2, 94% of maximal activity at pH 8.3, HEPES/NaOH buffer) [Lusty 1979]
pH stability in Rattus norvegicus: 6.8-9 (60 min, stable) [Lusty 1979]
Stability in Rattus norvegicus: loss of activity by freezing and thawing [Hoogenraad 1980]
Storage in Rattus norvegicus: -20°C or 4°C, no loss of activity [Hoogenraad 1980]; -70°C, 2% loss of activity per month [Lusty 1979]
Purification in Rattus norvegicus: affinity chromatography on delta-N-(phosphonacetyl)-L-ornithine, Sephacryl S-200 [Hoogenraad 1980]; high-performance hydrophobic interaction chromatography [Miller 1985]; native enzyme from liver mitochondria by anion exchange chromatography, ultrafiltration, and gel filtration, to about 50% purity [Murayama 2007]
Application in Rattus norvegicus: diagnostics (the enzyme alone or in combination with other markers is a useful indicator for Kupffer cell activation as well as for mitochondrial damage in hepatic cells) [Murayama 2007]; analysis (after administration of carbon tetrachloride, allyl alcohol, D-galactosamine, lipopolysaccharide, and concanavalin A, the significant increase in the serum levels of the markers is faster in type-I arginase and ornithine carbamoyltransferase than aspartate aminotransferase and alanine aminotransferase. The extent of the increase at the peak is always higher in type-I arginase and ornithine carbamoyltransferase than in spartate aminotransferase and alanine aminotransferase) [Murayama 2008]; medicine (after administration of carbon tetrachloride, allyl alcohol, D-galactosamine, lipopolysaccharide, and concanavalin A, the significant increase in the serum levels of the markers is faster in type-I arginase and ornithine carbamoyltransferase than aspartate aminotransferase and alanine aminotransferase. The extent of the increase at the peak is always higher in type-I arginase and ornithine carbamoyltransferase than in spartate aminotransferase and alanine aminotransferase) [Murayama 2008]; medicine (the serum activities of ornithine carbamoyltransferase and glutamate dehydrogenase increase significantly by chronic ethanol feeding while other markers do not. Although the hepatic content of ornithine carbamoyltransferase and glutamate dehydrogenase also increase, the serum activities do not correlate with the hepatic activities and the extent of increase in the liver is much less than in serum) [Murayama 2009]; diagnostics (the enzyme can be used as biomarker for early stage of hepatic injury induced by CCl4, diagnostics values are best in combination with total bile acid and phosphorylase measurements) [Qiao 2013]; diagnostics (ornithine carbamoyltransferase is one promising blood-based biomarker candidate for liver injury examination) [Furihata 2016]
Names used in Rattus norvegicus: OCT [Murayama 2007, Qiao 2013, Furihata 2016]; OTC [Beck 2005]; ornithine carbamyl transferase [Qiao 2013]

Protein in Pseudomonas aeruginosa: catabolic ornithine carbamoyltransferase [Tricot 1994, Tricot 1998, Sainz 1998, Sainz 1999]; strains PAO1 and PTO6095 [Baur 1987]; studied in [Itoh 1988, Baur 1990, Marcq 1991, Villeret 1995]; strain PAO and mutants from strain PAO [Haas 1979]
Substrates and products in Pseudomonas aeruginosa: carbamoyl phosphate + L-ornithine -> phosphate + L-citrulline (catabolic ornithine carbamoyltransferase, catalyzes the reverse reaction, i.e. the cleavage of citrulline) [Tricot 1994]; arsenate + L-citrulline <=> carbamoylarsenate + L-ornithine (pseudo-reverse reaction, arsenate is first coupled to citrulline, followed by elimination of carbamoylarsenate) [Sainz 1998]; phosphate + L-citrulline -> carbamoylphosphate + L-ornithine (catabolic carbamoyltransferase) [Baur 1987]; carbamoyl phosphate + L-ornithine -> phosphate + citrulline [Itoh 1988, Baur 1990, Haas 1979, Villeret 1995]; phosphate + L-citrulline -> carbamoylphosphate + L-ornithine [Marcq 1991]
Activators (+) in Pseudomonas aeruginosa: AMP (strong allosteric activator, 1.5 mM, half-maximal activation) [Tricot 1994]; CMP (strong allosteric activator) [Tricot 1994]; GMP (allosteric activator) [Tricot 1994]; phosphate (presumably via interaction with the carbamoyl phosphate-binding site) [Tricot 1994]; UMP (allosteric activator) [Tricot 1994]; AMP [Tricot 1998]; arsenate (potent activator in the concentration range of 0-10 mM) [Tricot 1998]; phosphate (potent activator in the concentration range of 0-10 mM) [Tricot 1998]; ADP (10 mM, 350% arsenolytic cleavage activity) [Sainz 1998]; AMP (10 mM, 550% arsenolytic cleavage activity, activation by phosphate and AMP correspond to different mechanisms) [Sainz 1998]; CMP (10 mM, 340% arsenolytic cleavage activity) [Sainz 1998]; CTP (10 mM, 340% arsenolytic cleavage activity) [Sainz 1998]; GMP (10 mM, 340% arsenolytic cleavage activity) [Sainz 1998]; phosphate (10 mM, 225% arsenolytic cleavage activity) [Sainz 1998]; UMP (10 mM, 600% arsenolytic cleavage activity) [Sainz 1998]
Inhibitors (-) in Pseudomonas aeruginosa: 1,4-diaminobutane (10 mM; 10 mM, 45% inhibition) [Tricot 1994]; spermidine (10 mM, 93% inhibition, 3.7 mM, 50% inhibition) [Tricot 1994]; spermidine (E105G mutant enzyme, competitive vs. carbamoylphosphate) [Tricot 1998]; ADP [Sainz 1998]; AMP [Sainz 1998]; ATP [Sainz 1998]; CMP [Sainz 1998]; CTP [Sainz 1998]; GMP [Sainz 1998]; GTP [Sainz 1998]; spermidine (10 mM, more than 98% inhibition of arsenolytic cleavage activity) [Sainz 1998]; UTP [Sainz 1998]
KM in Pseudomonas aeruginosa: 0.8 mM for ornithine (wild type, pH 7.25) [Baur 1990]; 1.8 mM for ornithine (mutant arcB6254, pH 7.25) [Baur 1990]; 1.85 mM for ornithine (mutant arcB6240, pH 7.25) [Baur 1990]
Specific activity in Pseudomonas aeruginosa: 2.33 µmol/min/mg (extracts prepared from Escherichia coli CM236 carrying pME178) [Baur 1987]; 12.67 µmol/min/mg (pH 7.5, crude cell exstract) [Baur 1987]; 450 µmol/min/mg (pH 7.5, purified enzyme) [Baur 1987]; 0.00058 µmol/min/mg (crude cell extract) [Itoh 1988]; 0.0657 µmol/min/mg (purified enzyme) [Itoh 1988]
Variants in Pseudomonas aeruginosa: E105G (no cooperativity towards carbamoyl phosphate, follows Michaelis-Menten kinetics) [Tricot 1998]; E106A (mutant arcB6240, with strongly reduced cooperativity for carbamoyl phosphate and anabolic activity) [Baur 1990]; E106G (mutant arcB6254, with strongly reduced cooperativity for carbamoyl phosphate and anabolic activity) [Baur 1990]; E105G (mutant blocked in the active R (relaxed) state) [Villeret 1995]
Subunits in Pseudomonas aeruginosa: dodecamer (12 * 38000, SDS-PAGE) [Tricot 1994]; trimer (3 * 40000, aggregating to form nonamers or dodecamers, SDS-PAGE) [Baur 1987]; trimer (3 * 36000, SDs-PAGE) [Itoh 1988]; dodecamer (X-ray diffraction) [Marcq 1991]
Molecular weight in Pseudomonas aeruginosa: 38000 Da (12 * 38000, SDS-PAGE) [Tricot 1994]; 420000 Da (gel filtration) [Tricot 1994, Baur 1987]; 40000 Da (3 * 40000, aggregating to form nonamers or dodecamers, SDS-PAGE) [Baur 1987]; 36000 Da (3 * 36000, SDs-PAGE) [Itoh 1988]; 125000 Da (gel filtration) [Itoh 1988]
pH optimum in Pseudomonas aeruginosa: 7.2 (at 10 mM carbamoyl phosphate, sharp decrease of activity above) [Tricot 1994]; 7.25 (wild type) [Baur 1990]; 8.2 (mutant arcB6240) [Baur 1990]; 8.5 (mutant arcB6254) [Baur 1990]; 7.3 (catabolic ornithine carbamoyltransferase) [Haas 1979]; 8.2 (strain PAO524) [Haas 1979]
pH range in Pseudomonas aeruginosa: 6-7.2 (at 10 mM carbamoyl phosphate, sharp decrease in activity above) [Tricot 1994]
Crystal structure in Pseudomonas aeruginosa: T allosteric form, hanging-drop vapour diffusion against a reservoir solution containing 100 mM glycylglycin, pH 9, 12% polyethylene glycol 6000 and 1 mM dithiothreitol, X-ray analysis, 4.5 A resolution, R allosteric form, hanging-drop vapour diffusion against a reservoir solution containing 1.9 M ammonium sulfate, 50 mM HEPES, pH 7.2, 1 mM DTT, 1 mM EDTA, 3% polyethylene glycol 400 and 10 mM spermidine [Sainz 1999]; crystal structure determination of the E105G mutant at 3.0 A resolution [Villeret 1995]
Cloning in Pseudomonas aeruginosa: expression in Escherichia coli [Baur 1987, Itoh 1988]; expression in Pseudomonas aeruginosa [Baur 1990]
Names used in Pseudomonas aeruginosa: otcase [Baur 1987, Itoh 1988, Baur 1990, Marcq 1991, Haas 1979, Villeret 1995]

Protein in Enterococcus faecalis: studied in [Marshall 1972a, Marshall 1972b, Marshall 1972c, Kurtin 1971, Marshall 1980]; ptcA (Q837U7) [Polo 2012]
Reaction and mechanism in Enterococcus faecalis: carbamoyl phosphate + L-ornithine = phosphate + L-citrulline (mechanism) [Kurtin 1971]; carbamoyl phosphate + L-ornithine = phosphate + L-citrulline (ping pong mechanism) [Kurtin 1971]
Natural substrates and products in Enterococcus faecalis: carbamoyl phosphate + L-ornithine <=> L-citrulline + phosphate [Polo 2012]
Substrates and products in Enterococcus faecalis: carbamoyl phosphate + L-ornithine -> phosphate + L-citrulline [Marshall 1972a, Marshall 1972c, Kurtin 1971, Marshall 1980]; carbamoyl phosphate + L-ornithine -> phosphate + L-citrulline (highly specific for L-ornithine at pH 8.0) [Marshall 1972b]; carbamoyl phosphate + lysine -> phosphate + homocitrulline (at alkaline pH) [Marshall 1972b]; in addition to using putrescine, see EC 2.1.3.6, the enzyme can utilize L-ornithine as a poor substrate. Differences between the respective 230 and SMG loops of putrescine transcarbamoylase PTC and OTC appear to account for the differential preference of these enzymes for putrescine and ornithine, active center and the discrimination mechanism between putrescine and ornithine, overview [Polo 2012]
Inhibitors (-) in Enterococcus faecalis: Carbamoyl phosphate [Marshall 1972b]; DL-2-Amino-5-hydroxypentanoic acid [Marshall 1972b, Kurtin 1971]; L-2,4-diaminobutyric acid [Marshall 1972b]; L-2-aminobutyrate (L-isomer) [Marshall 1972b]; L-alanine [Marshall 1972b]; L-leucine [Marshall 1972b]; L-norleucine [Marshall 1972b]; L-norvaline [Marshall 1972b]; phosphate [Marshall 1972b]; 2,4,6-Trinitrobenzenesulfonate (10 mM, almost complete inactivation) [Marshall 1972c]; 5,5'-dithiobis(2-nitrobenzoate) [Marshall 1972c]; Acetylimidazole (50 mM, 95% inhibition at 25°C in 100 mM imidazole-HCl, pH 7.5) [Marshall 1972c]; cystamine (complete inactivation, activity is completely recovered by incubation with 20 mM dithiothreitol) [Marshall 1972c]; iodoacetate [Marshall 1972c]; effects of chemical modifications of specific residues on ligand binding and enzymatic activity [Marshall 1972c]; ornithine (at high concentrations) [Marshall 1972c]; p-hydroxymercuribenzoate (inhibition is completely reversed by 2-mercaptoethanol) [Marshall 1972c]; 5-hydroxy-2-aminovaleric acid (competitive vs. ornithine, uncompetitive vs. carbamoylphosphate) [Kurtin 1971]; L-norvaline (competitive vs. ornithine, uncompetitive vs. carbamoylphosphate) [Kurtin 1971]; phosphate (competitive vs. carbamoylphosphate, uncompetitive vs. ornithine) [Kurtin 1971]; 5,5'-dithiobis(2-nitrobenzoate) (complete inactivation at alkaline pH) [Marshall 1980]; delta-N-(phosphonoacetyl)-L-ornithine (bisubstrate analogue inhibitor) [Polo 2012]
Ki in Enterococcus faecalis: Ki for norvaline varies with pH, carbamoyl phosphate or phosphate concentration [Marshall 1972b]; 0.012 mM for Carbamoyl phosphate (at 25°C and pH 8.4) [Marshall 1972b]; 8 mM for phosphate (at 25°C and pH 7.1) [Marshall 1972b]
KM in Enterococcus faecalis: 32 mM for L-ornithine (recombinant enzyme mutant Y230V/G231S/L232M/Y233G, pH 8.5, 37°C) [Polo 2012]; 36.4 mM for L-ornithine (recombinant wild-type enzyme, pH 8.5, 37°C) [Polo 2012]
kcat in Enterococcus faecalis: 90 s-1 for L-citrulline [Marshall 1972b]; 3400 s-1 for ornithine [Marshall 1972b]
Specific activity in Enterococcus faecalis: 3200 µmol/min/mg [Marshall 1972a]; 24 µmol/min/mg (recombinant wild-type enzyme, substrate L-ornithine, pH 8.5, 37°C) [Polo 2012]; 82 µmol/min/mg (recombinant enzyme mutant Y230V/G231S/L232M/Y233G, substrate L-ornithine, pH 8.5, 37°C) [Polo 2012]
Function in Enterococcus faecalis: sequence 230YGLY233 is the putrescine signature sequence [Polo 2012]; physiological function (the OTC activity of the enzyme is involved in arginine biosynthesis) [Polo 2012]
Variants in Enterococcus faecalis: confirmation of decreased stability of the trimer of the enzyme lacking the C-terminal helix by deleting this helix [Polo 2012]; R54G (site-directed mutagenesis, inactive mutant, not exhibiting any PTC or OTC activity) [Polo 2012]; Y230V/G231S/L232M/Y233G (engineering of the 230-loop of the enzyme, by replacing the sequence 230YGLY233 of the putrescine signature by its OTC counterpart VSMG, favors the use of ornithine and impairs that of putrescine) [Polo 2012]
Subunits in Enterococcus faecalis: hexamer (6 * 39600, SDS-PAGE) [Marshall 1972a]; hexamer (two trimer structure) [Polo 2012]; presence or absence of supratrimeric oligomerization, structure comparison and analysis, overview [Polo 2012]
Molecular weight in Enterococcus faecalis: 39600 Da (6 * 39600, SDS-PAGE) [Marshall 1972a]; 223000 Da (sedimentation equilibrium measurement) [Marshall 1972a]; 120300 Da (trimeric enzyme, gel filtration) [Polo 2012]; 230000 Da (hexameric enzyme, gel filtration) [Polo 2012]
pH optimum in Enterococcus faecalis: 7.1 (ornithine synthesis) [Marshall 1972b]; 8.4 [Marshall 1972b]; 8.5 (citrulline synthesis) [Marshall 1972b]; 8.5 (assay at) [Polo 2012]
Temperature optimum in Enterococcus faecalis: 37 °C (assay at) [Polo 2012]
pH stability in Enterococcus faecalis: 9 (stable at low ionic strength, gradual loss of activity in 1 M KCl) [Marshall 1972a]
Storage in Enterococcus faecalis: enzyme suspension in 3.0 M ammonium sulfate, pH 5.0, 3 years, no loss of activity [Marshall 1972a]
Crystal structure in Enterococcus faecalis: purified full-length enzyme or in complex with inhibitors N-(phosphonoacetyl)-putrescine or N-(phosphonoacetyl)-L-ornithine, and trunacted enzyme in complex with N-(phosphonoacetyl)-L-ornithine, hanging drop vapor diffusion technique, mixing of 0.001 ml of 10 mg/ml protein in 50 mM Tris-HCl, pH 7.5 containing 0.43 mM ligand with 0.001 ml of crystallization solution composed of 125 mM (NH4)2SO4, 17% PEG 3350, 0.1 M Bis-Tris, pH 5.5, 21°C, X-ray diffraction structure determination and analysis at 2.5 A, 2.0 A, and 1.59 A resolution, respectively, modeling [Polo 2012]
Cloning in Enterococcus faecalis: enzyme protomer structure, overview [Polo 2012]
Purification in Enterococcus faecalis: ammonium sulfate, streptomycin, DEAE-cellulose, heating, DEAE-Sephadex [Marshall 1972a]
Renaturation in Enterococcus faecalis: effect of pH and temperature on the rate of renaturation of guanidine-HCl dissociated enzyme, approx. 90% recovery at 25°C and pH 7.0 [Marshall 1972a]
Names used in Enterococcus faecalis: ornithine transcarbamylase [Polo 2012]

References:
[Marshall 1972a] Marshall, M.; Cohen, P.P. Ornithine transcarbamylase from Streptococcus faecalis and bovine liver. I. Isolation and subunit structure (1972), J. Biol. Chem., 247, 1641-1653.
[Marshall 1972b] Marshall, M.; Cohen, P.P. Ornithine transcarbamylase from Streptococcus faecalis and bovine liver. II. Multiple binding sites for carbamyl-P and L-norvaline, correlation with steady state kinetics (1972), J. Biol. Chem., 247, 1654-1668.
[Marshall 1972c] Marshall, M.; Cohen, P.P. Ornithine transcarbamylase from Streptococcus faecalis and bovine liver. 3. Effects of chemical modifications of specific residues on ligand binding and enzymatic activity (1972), J. Biol. Chem., 247, 1669-1682.
[Tsuji 1985] Tsuji, S.; Kanazawa, S.; Fukushina, T.; Oda, S. Some characteristics of hepatic ornithine transcarbamylase from the house musk shrew, Suncus murinus (1985), Nippon Chikusan Gakkai Ho, 56, 962-970.
[Penninckx 1974] Penninckx, M.; Simon, J.P.; Wiame, J.M. Interaction between arginase and L-ornithine carbamoyltransferase in Saccharomyces cerevisiae. Purification of S. cerevisiae enzymes and evidence that these enzymes as well as rat-liver arginase are trimers (1974), Eur. J. Biochem., 49, 429-442.
[Cohen 1992] Cohen, N.S.; Cheung, C.W.; Sijuwade, E.; Raijman, L. Kinetic properties of carbamoyl-phosphate synthase (ammonia) and ornithine carbamoyltransferase in permeabilized mitochondria (1992), Biochem. J., 282, 173-180.
[Kurtin 1971] Kurtin, W.E.; Bishop, S.H.; Himoe, A. Ornithine transcarbamylase: steady-state kinetic properties (1971), Biochem. Biophys. Res. Commun., 45, 551-556.
[Hoogenraad 1980] Hoogenraad, N.J.; Sutherland, T.M.; Howlett, G.J. Purification of ornithine transcarbamylase from rat liver by affinity chromatography with immobilized transition-state analog (1980), Anal. Biochem., 101, 97-102.
[Hoogenraad 1978] Hoogenraad, N.J. Synthesis and properties of delta-N-(phosphonacetyl)-L-ornithine. A transition-state analog inhibitor of ornithine transcarbamylase (1978), Arch. Biochem. Biophys., 188, 137-144.
[Miller 1985] Miller, N.T.; Feibush, B.; Corina, K.; Powers-Lee, S.; Karger, B.L. High-performance hydrophobic interaction chromatography: purification of rat liver carbamoylphosphate synthetase I and ornithine transcarbamoylase (1985), Anal. Biochem., 148, 510-517.
[Lusty 1979] Lusty, C.J.; Jilka, R.L.; Nietsch, E.H. Ornithine transcarbamylase of rat liver. Kinetic, physical, and chemical properties (1979), J. Biol. Chem., 254, 10030-10036.
[Marshall 1980] Marshall, M.; Cohen, P.P. The essential sulfhydryl group of ornithine transcarbamylases. Reaction with anionic, aromatic disulfides and properties of its cyano derivative (1980), J. Biol. Chem., 255, 7291-7295.
[Eisenstein 1984] Eisenstein, E.; Osborn, J.C.; Chaiken, I.M.; Hensley, P. Purification and characterization of ornithine transcarbamoylase from Saccharomyces cerevisiae (1984), J. Biol. Chem., 259, 5139-5145.
[Tricot 1994] Tricot, C.; Schmid, S.; Baur, H.; Villeret, V.; Dideberg, O.; Haas, D.; Stalon, V. Catabolic ornithine carbamoyltransferase of Pseudomonas aeruginosa. Changes of allosteric properties resulting from modifications at the C-terminus (1994), Eur. J. Biochem., 221, 555-561.
[Tricot 1998] Tricot, C.; Villeret, V.; Sainz, G.; Dideberg, O.; Stalon, V. Allosteric regulation in Pseudomonas aeruginosa catabolic ornithine carbamoyltransferase revisited: association of concerted homotropic cooperative interactions and local heterotropic effects (1998), J. Mol. Biol., 283, 695-704.
[Sainz 1998] Sainz, G.; Tricot, C.; Foray, M.F.; Marion, D.; Dideberg, O.; Stalon, V. Kinetic studies of allosteric catabolic ornithine carbamoyltransferase from Pseudomonas aeruginosa (1998), Eur. J. Biochem., 251, 528-533.
[Sainz 1999] Sainz, G.; Vicat, J.; Kahn, R.; Tricot, C.; Stalon, V.; Dideberg, O. Purification, crystallization and preliminary X-ray analysis of catabolic ornithine carbamoyltransferase from Pseudomonas aeruginosa (1999), Acta Crystallogr. Sect. D, 55, 1591-1593.
[El Alami 2003] El Alami, M.; Dubois, E.; Oudjama, Y.; Tricot, C.; Wouters, J.; Stalon, V.; Messenguy, F. Yeast epiarginase regulation, an enzyme-enzyme activity control: identification of residues of L-ornithine carbamoyltransferase and arginase responsible for enzyme catalytic and regulatory activities (2003), J. Biol. Chem., 278, 21550-21558.
[Baur 1987] Baur, H.; Stalon, V.; Falmagne, P.; Luethi, E.; Haas, D. Primary and quaternary structure of the catabolic ornithine carbamoyltransferase from Pseudomonas aeruginosa. Extensive sequence homology with the anabolic ornithine carbamoyltransferases of Escherichia coli (1987), Eur. J. Biochem., 166, 111-117.
[Itoh 1988] Itoh, Y.; Soldati, L.; Stalon, V.; Falmagne, P.; Terawaki, Y.; Leisinger, T.; Haas, D. Anabolic ornithine carbamoyltransferase of Pseudomonas aeruginosa: nucleotide sequence and transcriptional control of the argF structural gene (1988), J. Bacteriol., 170, 2725-2734.
[Baur 1990] Baur, H.; Tricot, C.; Stalon, V.; Haas, D. Converting catabolic ornithine carbamoyltransferase to an anabolic enzyme (1990), J. Biol. Chem., 265, 14728-14731.
[Marcq 1991] Marcq, S.; Diaz-Ruano, A.; Charlier, P.; Dideberg, O.; Tricot, C.; Pierard, A.; Stalon, V. Molecular size and symmetry of Pseudomonas aeruginosa catabolic ornithine carbamoyltransferase. An X-ray crystallography analysis (1991), J. Mol. Biol., 220, 9-12.
[Haas 1979] Haas, D.; Evans, R. Genetic and physiological characterization of Pseudomonas aeruginosa mutants affected in the catabolic ornithine carbamoyltransferase (1979), J. Bacteriol., 139, 713 - 720.
[Villeret 1995] Villeret, V.; Tricot, C.; Stalon, V.; Dideberg, O. Crystal structure of Pseudomonas aeruginosa catabolic ornithine transcarbamoylase at 3.0-A resolution: a different oligomeric organization in the transcarbamoylase family (1995), Proc. Natl. Acad. Sci. USA, 92, 10762-10766.
[Murayama 2007] Murayama, H.; Ikemoto, M.; Fukuda, Y.; Tsunekawa, S.; Nagata, A. Serum level of ornithine carbamoyltransferase is influenced by the state of Kupffer cells (2007), Clin. Chim. Acta, 380, 170-174.
[Beck 2005] Beck, B.; Ciszek, M.; Polaniak, R.; Beyga, Z.; Krol, W.; Drozdz, M.; Shani, J. The activity of ornithine transcarbamoylase and arginase during mechanical jaundice in the rat model (2005), J. Surg. Res., 126, 19-26.
[Murayama 2008] Murayama, H.; Ikemoto, M.; Fukuda, Y.; Nagata, A. Superiority of serum type-I arginase and ornithine carbamyltransferase in the detection of toxicant-induced acute hepatic injury in rats (2008), Clin. Chim. Acta, 391, 31-35.
[Murayama 2009] Murayama, H.; Ikemoto, M.; Hamaoki, M. Ornithine carbamyltransferase is a sensitive marker for alcohol-induced liver injury (2009), Clin. Chim. Acta, 401, 100-104.
[Polo 2012] Polo, L.M.; Gil-Ortiz, F.; Cantin, A.; Rubio, V. New insight into the transcarbamylase family: the structure of putrescine transcarbamylase, a key catalyst for fermentative utilization of agmatine (2012), PLoS ONE, 7, e31528.
[Qiao 2013] Qiao, J.; Zhou, L.; Jin, R.; Yao, G. Effect of carbon tetrachloride on total bile acid, alpha-glutathione-S-transferase, purinenucleoside phosphorylase and ornithine carbamyl transferase in serum of rats during early liver injury (2013), Chin. J. Pharmacol. Toxicol., 27, 650-656.
[Furihata 2016] Furihata, T.; Aizawa, T.; Koibuchi, A.; Zhu, M.; Yamasaki, Y.; Shibuya, M.; Chiba, K. Characterization of release profile of ornithine carbamoyltransferase from primary rat hepatocytes treated with hepatotoxic drugs: implications for its unique potential as a drug-induced liver injury biomarker (2016), Drug Metab. Pharmacokinet., 31, 102-105.